Pathway: protein lipoylation via endogenous pathway
Organism: Aspergillus flavus (strain ATCC 200026 / FGSC A1120 / IAM 13836 / NRRL 3357 / JCM 12722 / SRRC 167)

Class: Protein modification

Sub-pathway: protein N(6)-(lipoyl)lysine from octanoyl-[acyl-carrier-protein]
Step 2 of 2: Lipoyl synthase, mitochondrial, gene AFLA_100710, UniProt B8NUL8, EC 2.8.1.8
  [[Fe-S] cluster scaffold protein carrying a second [4Fe-4S](2+) cluster] + N(6)-octanoyl-L-lysyl-[protein] + 2 oxidized [2Fe-2S]-[ferredoxin] + 2 S-adenosyl-L-methionine + 4 H(+) = [[Fe-S] cluster scaffold protein] + N(6)-[(R)-dihydrolipoyl]-L-lysyl-[protein] + 4 Fe(3+) + 2 hydrogen sulfide + 2 5'-deoxyadenosine + 2 L-methionine + 2 reduced [2Fe-2S]-[ferredoxin] [RHEA:16585]
  Cofactors: [4Fe-4S] cluster
  Location: Mitochondrion
  Evidence for the pathway: by sequence model
